Glycan: (Gal)1 (P)1 (Cer)1
KEGG glycan G12423

## Properties
Mass: 242.1 (Cer)
Composition: (Gal)1 (P)1 (Cer)1

## Cross-references
CCSD
:
3110
6224
32211
40072
47703
GlyTouCan:
G85923WX
JCGGDB:
JCGG-STR024686
